MAP3K5: pathway-derived functional interactions
Reactome functional interaction network. Organism: Homo sapiens.

MAP3K5 acts on [activation, catalysis] MAP2K3, MAP2K6.
MAP3K5 acts on [activation] BID, MAP2K7, MAP3K14.
MAP3K5 acts on [catalysis] MAP2K4.
MAP3K5 acts on and is inhibited (-) by [activation, inhibition] CFLAR.
MAP3K5 is acted on by [activation, catalysis, same complex, same reaction, shared input] TNFRSF1A.
MAP3K5 is acted on by [activation, same complex, same reaction, shared input] TNF, TRADD, TRAF2.
MAP3K5 is acted on by [activation] MINK1.
MAP3K5 is acted on by [catalysis] LTB, MADD, RAC1.
MAP3K5 is acted on by [expression control] CTCF, CTCFL, E2F1, IRF4, MEF2A, MEF2C, NFKB1, RAD21, SPI1, SRF.
MAP3K5 is functionally linked, without direction, to [same complex, same reaction, shared input] BIRC3, CASP2, CRADD, FADD, FASLG, RIPK1, TRAF1.
MAP3K5 is functionally linked, without direction, to [same complex, same reaction] CASP8, DAXX, FAS.
MAP3K5 is functionally linked, without direction, to [same complex, shared input] AKT1, CALM3, CAMK2B, TRAF6.
MAP3K5 is functionally linked, without direction, to [same complex] MAP3K6, TXN.
MAP3K5 is functionally linked, without direction, to [shared input] BAG4.